A human signalling or metabolic network element (an asterisk marks a variant)

[Definition]
DJ1* // BCL2L1 // BAX

[Steps]
Step 1: DJ1* (PARK7*) has lost its interaction with BCL2L1.
Step 2: BCL2L1 has lost its interaction with BAX.

[Variants]
- 11315v1 (DJ1*)  PARK7 mutation

[Genes]
- PARK7; Parkinsonism associated deglycase (GeneID 11315)
- BCL2L1; BCL2 like 1 (GeneID 598)
- BAX; BCL2 associated X, apoptosis regulator (GeneID 581)

This network is Mutation-inactivated DJ1 to intrinsic apoptotic pathway.
KEGG network element N01051, Homo sapiens
Type: Variant

[Network maps]
- Parkinson disease (nt06463)
- Pathways of neurodegeneration (nt06466)

[Pathways]
- Parkinson disease (hsa05012)

[Diseases]
- Parkinson disease (H00057)

[References]
- Dolgacheva LP et al. Role of DJ-1 in the mechanism of pathogenesis of Parkinson's disease. J Bioenerg Biomembr 51:175-188 (2019) doi:10.1007/s10863-019-09798-4
- Lee MK et al. Structural basis for the interaction between DJ-1 and Bcl-XL. Biochem Biophys Res Commun 495:1067-1073 (2018) doi:10.1016/j.bbrc.2017.11.129
